RHEA:56908: thebaine synthase

Enzyme classification: EC 4.2.99.24, thebaine synthase
Equation: (7S)-O-acetylsalutaridinol = thebaine + acetate + H(+)
Participants:
- (7S)-O-acetylsalutaridinol [7-O-acetylsalutaridinol(1+)]: CHEBI:57672; formula C21H26NO5, charge 1; SMILES COC1=C[C@]23CC[NH+](C)[C@H](Cc4ccc(OC)c(O)c42)C3=C[C@@H]1OC(C)=O
- thebaine [thebaine(1+)]: CHEBI:59953; formula C19H22NO3, charge 1; SMILES COC1=CC=C2[C@H]3Cc4ccc(OC)c5c4[C@@]2(CC[NH+]3C)[C@H]1O5
- acetate: CHEBI:30089; formula C2H3O2, charge -1; SMILES CC(=O)[O-]
- H(+) [hydron]: CHEBI:15378; formula H, charge 1; SMILES [H+]
Reaction SMILES (left to right): COC1=CC=C2C[C@@H]3C4=C[C@H](OC(C)=O)C(OC)=C[C@]4(CC[NH+]3C)C2=C1O>>COC1=C2O[C@H]3/C(OC)=C\C=C4\[C@H]5CC(=C\2[C@]43CC[NH+]5C)\C=C\1.CC(=O)[O-].[H+]
Status: approved, chemically balanced.
Cross-references: MetaCyc RXN-8144; KEGG R04769

Enzymes curated in Swiss-Prot (2 proteins, 1 organisms):
- Papaver somniferum (Opium poppy): THS2, Thebaine synthase 2 (A0A2U9GGW3; physiological direction left-to-right; experimental; PMID:29807982); THS1, Thebaine synthase 1 (A0A2U9GHG9; physiological direction left-to-right; experimental; PMID:29807982)

Literature: PMID:29807982, PMID:8537369
